MNXR193131: homospermidine synthase

Reaction: N-(4-aminobutyl)-cadaverine + NH4(+) = putrescine + cadaverine
Mass and charge balanced.
EC numbers: 2.5.1.44 (homospermidine synthase)

The same reaction in each source database:
- MetaCyc RXN-21438: putrescine + cadaverine => N-(4-aminobutyl)-cadaverine + ammonium
